butyraldehyde
Homo sapiens, Comparative Toxicogenomics Database, MeSH C018475

Butyraldehyde results in decreased expression of mRNA:
- AACSP1, AANAT, ABCA12, ABCA8, ABCB10, ABCC1, ABCC2, ABCC3, ABCC6, ABCC6P1, ABHD13, ABHD2, ABI3BP, ABL1, AOC1, ABTB3, ACAD10, ACAN, ACBD5, ACCS, ACER3, ACP1, ACRV1, ACTR3C, ACVR1, ACVR2B, ADAM12, ADAM21, ADAMTS10, ADAMTSL3, ADAT1, ADAT2, ADCY3, ADCY9, ADGRD1, ADGRG2, ADGRL2, ADH6, ADNP, ADRA1D, AFF1, AFG2A, AFG3L1P, AGBL2, AGBL5, AGER, AGFG2, AGL, AGO4, AGRN, AGT, AGTR1, AHCYL1, AHI1-DT, AHSA2P, AIDA, AIFM3, AK4, AKAP9, AKR1C4, AKR7L, AKT2, AKT3, ALAD, ALDH2, ALDH3B1, ALDH5A1, ALDH6A1, ALDH7A1, ALDOAP2, ALG10B, ALG9, ALPK1, ALPK2, ALX4, AMACR, AMH, AMIGO2, AMT, ANAPC1, ANGEL2, ANK2, ANK3, ANKAR, ANKH, ANKRD10, ANKRD11, ANKRD20A2P, ANKRD26, ANKRD30A, ANKRD36BP1, ANKRD40CL, ANKRD42, ANKRD50, ANKRD52, ANKS1B, ANKS4B, ANO6, ANO8, ANP32B, ANP32BP1, ANTXR1, ANXA11, ANXA13, ANXA4, AP5B1, APBA2, APBB1IP, APC, APOC3, APOL1, APOL4, APOL6, APPBP2, AQP3, AQP6, AQP7P1, AR, ARB2A, ARF3, ARHGAP1, ARHGAP11A, ARHGAP21, ARHGAP24, ARHGAP29, ARHGAP32, ARHGAP35, ARHGAP42, ARHGAP6, ARHGEF10L, ARHGEF11, ARHGEF12, ARHGEF17, ARHGEF26, ARHGEF28, ARHGEF40, ARHGEF9, ARID1A, ARID1B, ARID2, ARPIN, ARRB1, ARSD, ARSK, AS3MT, ASF1A, ASGR1, ASGR2, ASIC3, ASPM (PMID 26079696)
- ASTE1, ATAD2B, ATAT1, ATG10, ATG12, ATG14, ATG16L2, ATG2B, ATM, ATN1, ATOSA, ATP11B, ATP11C, ATP1B1, ATP2A2, ATP6V1B1, ATP7A, ATP8B4, ATP9A, ATRX, ATXN1, ATXN1L, ATXN3L, ATXN7L1, AUH, AUTS2, AVPR2, B3GALT6, B4GALT5, B4GALT6, BACE1, BAHCC1, BANK1, BARHL2, BAZ2B, BBOF1, BBS1, BCAM, BCAS1, BCAS3, BCKDHB, BCL2, BCL3, BCL9L, BCLAF3, BCO1, BDH1, BDH2, BDNF-AS, BDP1, BEND3, BEND6, BEND7, BICC1, BICRA, BICRAL, BIVM, BMP1, BMP6, BMPR1B, BMPR2, BNC2, BOD1L2, BPNT2, BPTF, BRCA2, BRPF3, BRWD1, BSDC1, BTBD7, BTBD8, BTBD9, BTD, BTF3L4, BUB1B, C16orf86, C17orf67, C1orf21, C1orf56, C1QTNF3, C1QTNF6, C1RL, C1RL-AS1, C1S, C22orf31, C2orf15, C2orf68, C2orf72, C3orf62, C3orf80, C5, C5AR1, C5orf15, C6orf132, C6orf89, C9orf152, CA12, CA5A, CA5B, CAB39L, CACFD1, CACNA1D, CACNA1I, CACNA1S, CACNA2D1, CACNG4, CACNG6, CADM1, CALCOCO1, CALML3-AS1, CAMK1D, CAMK2D, CAMK2N1, CAMLG, CAMP, CAMSAP1, CAPRIN1, CAPS, CARD8, CARF, CARMIL1, CASC2, CASD1, CASK, CASKIN2, CAST, CASTOR3P, CAV2, CBLB, CBLN3, CBX3P2, CBX5, CBX6, CC2D1A, CC2D2A, CCDC117, CCDC120, CCDC121, CCDC13, CCDC148, CCDC149, CCDC159, CCDC170, CCDC171, CCDC18, CCDC180, CCDC183, CCDC184, CCDC198, CCDC34 (PMID 26079696)
- CCDC66, CCDC7, CCDC80, CCER2, CCL19, CCNDBP1, CCNF, CCNG2, CCNL2, CCNT2, CCPG1, CCR7, CCSER2, CCT6B, CD109, CD24, CD59, CD99L2, CDADC1, CDAN1, CDC14B, CDC25B, CDC42BPA, CDH1, CDH16, CDH17, CDH26, CDH4, CDH6, CDHR4, CDK10, CDK12, CDK19, CDKAL1, CDKN2C, CEACAM1, CEACAM3, CEACAM6, CEBPB-AS1, CELF3, CELSR1, CELSR2, CENPE, CENPF, CENPP, CEP126, CEP152, CEP162, CEP170B, CEP44, CEP68, CERT1, CES1, CFAP20DC, CFAP410, CFAP418, CFAP69, CFAP70, CFH, CFHR3, CFI, CFLAR, CHD3, CHI3L2, CHIC1, CHKB, RHOV, CHRAC1, CHRDL2, CHST10, CHST14, CHSY3, CHTF8, CICP3, CIITA, CIMAP1C, CIP2A, CIRBP, CIT, CKMT2-AS1, CLASP1, CLCC1, CLCN2, CLDN10, CLDN2, CLDN20, CLEC2D, CLIP1, CLIP3, CLIP4, CLK2, CLN8, CLOCK, CMBL, CMIP, CNNM1, CNOT2, CNOT6, CNOT6L, CNTLN, CNTNAP3, CNTRL, COL11A1, COL18A1, COL21A1, COL24A1, COL4A3, COL4A4, COL4A5, COL4A6, COLGALT1, COX18, COX19, CP, CPB2, CPD, CPEB2, CPLANE1, CPLX2, CPN1, CPO, CPS1, CPSF2, CPSF4L, CRACD, CRAMP1, CREBBP, CREBZF, CRELD1, CRNDE, CROCCP3, CRTAP, CRTC1, CRTC3, CRYBA4, CRYBG3, CRYGS, CSGALNACT1, CTBS, CTDSP1, CTDSPL, CTF1, CTNNBIP1, CTNND1, CTSA, CTSO, CUEDC1, CUL7, CUTALP, CUX1 (PMID 26079696)
- CXCR5, CYB5R5, CYLD, CYP20A1, CYP27C1, CYP2S1, CYP4F11, CYP4F24P, CYP4F3, CYP4V2, CYP4Z1, CYTIP, DACT2, DAND5, DAPK1, DARS2, DBF4, DBF4B, DCAF1, DCAF10, DCAF5, DCAF8, DCDC2, DCLK2, DDR1, DDX11, DDX17, DDX46, DDX50, DEFA10P, DEFB109B, DENND11, DENND1B, DENND4B, DEPDC1, DGCR5, DHCR24, DHRS3, DICER1, DIDO1, DIP2B, DIP2C, DIP2C-AS1, DIRAS3, DIS3L2, DLEU2L, DLG5, DLGAP1-AS3, DMAC1, DMTN, DMXL2, DNAAF8, DNAH5, DNAI7, DNAJB12, DNAJC11, DNAJC21, DNAJC30, DNM1P46, DNM2, DOCK1, DOCK7, DOCK8, DOCK9, DORIP1, DPH6, DPY19L1, DPY19L3, DPY19L4, DPYD, DRAIC, DRC8, DRD1, DROSHA, DSC3, DSCAML1, DSP, DTNBP1, DTWD2, DTX3L, DYNC2H1, DYNC2I1, DZIP1L, E2F5, E2F8, EBF1, ECPAS, EDN3, EEF1A1P32, EEFSEC, EEIG1, EFCAB11, EFCAB6, EFNA5, EHBP1, EHHADH, EHMT1, EIF1B-AS1, ELMO1, ELOVL6, ELP1, DBIL5P, EME2, EMILIN1, EML4, EMSY, ENAH, ENPP1, ENTPD5, EOGT, EP300, EP400, EPB41, EPB41L4A, EPB41L4A-DT, EPB41L5, EPC2, EPDR1, EPG5, EPHA5, EPHX1, EPM2A, EPM2AIP1, EPS15, ERAP1, ERBB2, ERBB3, ERCC6L2, ERI2, ERICH4, ERMAP, ERN2, ERP27, ESPL1, ETFBKMT, ETV1, ETV6, EVC, EVC2, EWSAT1, EXD3, EXOC2, EXTL3-AS1, EYA4, F13B, F2, F5, F7, FAAH2, FAAP24 (PMID 26079696)
- FADS2, FAM120A, FAM120C, FAM13A, FAM149A, FAM153B, FAM156A, FAM156B, FAM167A, FAM167B, FAM184B, FAM193A, ZBED8, FAM201A, FAM20B, FAM215A, FAM217B, FAM219B, FAM223B, FAM227B, FAM230C, FAM238C, FAM66C, FAM76A, FAM78A, SACK1A, FAM86DP, FAM8A1, FANCD2, FANK1, FARP1, FAXC, FBF1, FBRS, FBRSL1, FBXL17, FBXL19-AS1, FBXL20, FBXL22, FBXO43, FBXW10B, FBXW2, FBXW4, FBXW8, FCGBP, FCHSD2, FECH, FER1L4, FGA, FGB, FGF22, FGFR3, FGG, FGL1, FHIP2A, FHIT, FIG4, FIGN, FIGNL2, FILIP1, FIZ1, FKBP9, FKTN, FLOT2, FMN2, FMNL1, FMO5, FN1, FOXA1, FOXJ2, FOXK1, FOXL1, FRAS1, FRAT1, FRMD4A, FRMD4B, FRS3, FRY, FTO, FURIN, FYB1, FZD5, FZD7, FZD8, G2E3, GABPA, GABPB1-AS1, GABRB3, GABRE, GAL3ST1, GALC, GALNT11, GALNT13, GALNT4, GALNT7, GALNTL6, GANC, GAS2, GAS6, GASK1B, GATA3-AS1, GBA3, GBE1, GCKR, GCLC, GEN1, GFOD3P, GGPS1, GGT6, GGT8P, GHITM, GHRHR, GID8, GINS1, GK5, GLB1, GLG1, GLIS2, GLYCTK, GNAS, GNAT2, GNE, GNG4, GNRHR2, GNS, GOLGA1, GOLGA2P5, GOLGA8A, GOLGB1, GOLM1, GOLM2, GOLPH3, GORAB, GOSR1, GPALPP1, GPATCH3, GPC6, GPLD1, GPR132, GPR158-AS1, GPR180, GPR37, GPRASP1, GPRIN1, GPRIN3, GPX2, GRAMD4, GRIK2, GRIP1, GRK3 (PMID 26079696)
- GSAP, GSEC, GSTA2, GSTA5, GSTM2, GTF2I, GTF2IRD2, GTPBP2, GUCD1, GUCY1A2, GUCY1B2, GUCY2EP, GULP1, GUSBP11, GYS2, GZF1, H1-10-AS1, H19, H1-9P, H2AC1, H2AZ2, H2BC21, H3-3A, H4C7, H6PD, HABP2, HACD2, HAO1, HAUS5, HAVCR1, HCFC1, HCFC2, HCG27, HCG4B, HCN2, HDAC10, HDAC2, HDAC7, HECW2, HEMK1, HERC2, HERC6, HESX1, HFE, HGC6.3, HGD, HGSNAT, HHAT, HHIP-AS1, HHIPL2, HIGD1A, HILPDA, HIPK2, HIPK4, HIRA, HISLA, HLF, HMBOX1, HMGB3, HMGB3P1, HMGB3P24, HMGB3P27, HMGB3P30, HMGN1P7, HNF1A, HNF1A-AS1, HNF1B, HNF4A, HNMT, HNRNPA2B1, HNRNPD, HNRNPU, HOOK1, HOXA10, HOXA3, HOXA-AS2, HOXB2, HOXB3, HOXB5, HOXB6, HOXC8, HP1BP3, HPD, HPX, HR, HRCT1, HS6ST1, HSPG2, HTR1D, HTR1F, HTR2B, HYMAI, IBA57, ICE2, IER5L, IFFO2, IFI44L, IFIT2, IFIT3, IFITM1, IFNE, IFT57, IFT80, IGF2BP1, IGFBP1, IGFBP3, IGIP, IGLL1, IGSF1, IGSF10, IGSF11, IGSF3, IKZF4, IL13, IL13RA1, IL17D, IL1R1, IL22RA2, IL6R, ILF3, IMPA2, INAVA, ING3, ING5, INHBB, INPP4B, INPP5D, INPP5E, IPO8, IPO9, KLHL27, IQCH, IQGAP1, IQSEC2, IQSEC3, IRAK4, IREB2, IRF2BP2, IRS2, ITCH, ITGA10, ITGB2, ITGB8, ITIH2, ITPR2, ITPRIPL2, ITSN1, JADE1, JADE2, JHY (PMID 26079696)
- JPX, JUP, KANK4, KANSL1L, KAT2B, KAT6B, KATNAL2, KATNBL1, KATNIP, KCNE3, KCNIP2-AS1, KCNIP4, KCNJ16, KCNJ6, KCNK3, KCNQ1, KCNRG, KCNT2, KCTD1, KCTD15, KCTD18, KCTD7, KDF1, KDM3A, KDM4C, KDM6B, KHNYN, KIAA0319, KIAA1328, KIAA1586, KIAA1671, KICS2, KIF11, KIF12, KIF13A, KIF13B, KIF14, KIF18B, KIF20B, KIFC2, KIR2DL4, KIR3DX1, KITLG, KLF12, KLF15, KLF3-AS1, KLF8, KLHDC1, KLHDC2, KLHDC4, KLHL12, KLHL24, KLHL3, KLHL42, KLRA1P, KMT2A, KMT2B, KMT2D, KMT5B, KNDC1, KNL1, KNTC1, KPNA1, KPNA5, KPNB1, KRABD5, KRTAP20-4, KRTAP4-1, KRTAP5-10, KRTCAP3, KSR2, L3MBTL4, LAMA3, LAMA5, LAMB1, LAMB2, LAMB2P1, LAMP2, LANCL1, LARGE1, LARP1B, LBP, LCORL, LCTL, LEFTY1, LEPR, LEPROT, LGR4, LHPP, LHX8, LIAT1, LIMD1, LINC00174, LINC00240, LINC00261, LINC00265, LINC00294, LINC00304, LINC00342, LINC00470, LINC00515, LINC00525, LINC00526, LINC00606, LINC00607, LINC00663, LINC00670, LINC00886, LINC00887, LINC00938, LINC00965, LINC00999, LINC01000, LINC01004, LINC01061, LINC01091, LINC03103, LIPC, LIX1L, LMCD1-AS1, LMNTD2, LNPEP, LNPK, LONRF1, LONRF2, LPAR1, LPP, LRGUK, LRP10, LRP11, LRP3, LRP5, LRP6, LRPPRC, LRRC14, LRRC28, LRRC37A3, LRRC37BP1, LRRC42, LRRC8B, LRRIQ1, LRRK1, LRRK2, LSAMP, LSM11, LTBP1, LTBP3, LTBR, LURAP1L, LYRM2 (PMID 26079696)
- LYSMD3, LZTFL1, LZTS2, MACROD2, MADCAM1, MAGI1, MAGI2, MAGOHB, MALL, MALT1, MAML1, MAN1B1-DT, MAN2A2, MAN2B2, MAN2C1, MANEA, MAOB, MAP2, MAP2K5, MAP2K7, MAP3K15, MAP3K20, MAP7, MAPK10, MAPK4, MAPK8, MAPKAP1, MARCHF6, MARF1, MAST4, MAT1A, MAT2B, MATN2, MAVS, MAZ, MBD1, MBD5, MBD6, MBLAC2, MBP, MBTD1, MBTPS1, MCPH1, MDFIC, MDGA1, MDH1B, SAXO6, MDN1, ME1, MECOM, MECP2, MED12, MED13, MED13L, MED14OS, MEGF8, MEGF9, MEPCE, METTL4, METTL9, MFN2, MGAT5B, MGRN1, MIA2, MIA3, MIAT, MIB1, MICAL3, MICOS10P1, MINAR1, MIR1246, MIR1268A, MIR1290, MIR193B, MIR197, MIR222, MIR3152, MIR3198-1, MIR4299, MIR4500HG, MIR570HG, MIR574, MIR600HG, MIR924HG, MKI67, MKRN3, MLLT1, MLLT6, MLXIP, MMAA, MMAB, MMS22L, MNT, MON2, MORC2-AS1, MORF4, MOV10, MPDZ, MPHOSPH9, MRC2, MROH8, MRTFA, MRTFB, MSC, MSL1, MSL2, MSRA, MSRB2, MST1, MTBP, MTHFD1L, MTHFD2L, MTHFR, MTMR11, MTMR2, MTND4P12, MTR, MTRF1, MTRR, MTSS2, MTUS1, MUC1, MUC13, MUC5AC, MUC5B, MUSTN1, MVB12B, MXD3, MXD4, MYH11, MYH6, MYLK, MYLK4, MYO18A, MYO1A, MYO5C, MYO7B, MYOF, MYOM3, MYPOP, MYRF, MZF1, MZT2B, NAA16, NADK, NAGA, NAIP, NALCN, NALF1, NANOG (PMID 26079696)
- NAPEPLD, NATD1, NAV1, NBEA, NBEAP1, NBN, NCAPG, NCKAP1, NUCLEOLIN, NCOA1, NCOA2, NCOR1, NCOR2, NCSTN, NDE1, NDST2, NEB, NEBL, NECAB2, NEDD4L, NEK1, NEK11, NEK4, NEMP2, NEU4, NF1, NFAT5, NFIA, NFIB, NFIC, NFRKB, NFYC-AS1, NHERF4, NHLH1, NHSL2, NHSL3, NINL, NIPAL3, NIPSNAP3B, NLGN3, NLGN4Y, NLRX1, NNT, NOL3, NOL4L, NOP14-AS1, NOTCH3, NOTCH4, NOVA1, NOX1, NPAP1, NPAT, NPHP3, NPHP4, NPIPB1P, NPR2, NR0B1, NR1D2, NR1H4, NR2E3, NR2F1, NR2F1-AS1, NR2F2, NR2F6, NR3C1, NRAD1, NRCAM, NRDE2, NREP, NRIP2, NRN1L, NRP1, NRXN3, NSD2, NSF, NSFP1, NTN4, NTRK3, NUAK1, NUBPL, NUCKS1, NUDCD3, NUDT12, NUDT16, NUDT9P1, NUMA1, NUP210, NXNL2, OPA1, OPHN1, OR13A1, OR1J1, OR2M3, OR51E1, OR51E2, ORAI2, ORAI3, OSBPL5, OSBPL7, OSCP1, OSGIN2, OTUD4, OTUD7B, P4HTM, PABIR3, PABPN1, PACRGL, PACS2, PACSIN1, PAFAH1B1, PAFAH2, PAK2, PAN2, PAN3, PANK4, PANX2, PAPPA, PAQR6, PARD3B, PARM1, PARP11, PARP16, PARP9, PARVA, PATJ, PATZ1, PAX7, PAX8-AS1, PAXIP1-DT, PBX1, PBX3, PBXIP1, PCBP1, PCBP2, PCDH11X, PCDH9, PCED1A, PCED1B, PCGF3, PCGF5, PCM1, PCMTD2, PCNT, PCSK1N, PCSK5, PCSK6, PCYOX1, PDAP1, PDCD4, PDCD4-AS1 (PMID 26079696)
- PDE10A, PDE11A, PDE1C, PDE3A, PDE3B, PDE4B, PDE4D, PDE4DIP, PDE7A, PDE7B, PDE8B, PDGFA-DT, PDGFD, PDK1, PDS5B, PDXDC2P-NPIPB14P, PDZK1, PEG10, PER2, PER3, PEX11G, PEX26, PEX5, PFN1P2, PGBD1, CPQ, PGGHG, PHACTR4, PHC1, PHC3, PHEX, PHF10, PHF12, PHF19, PHF2, PHF20L1, PHF21A, PHKA1, PHKA2, PHKB, PHLDB1, PHLDB2, PHLPP1, PHTF1, PIAS1, PIF1, PIGN, PIGS, PIGW, PIP4K2B, PITPNM2, PIWIL4, PJVK, PKD1L2, PKD1L3, PKD2, PKDCC, PKP4, PLA2R1, PLAC4, PLCB1, PLCB4, PLCD4, PLCH1, PLCXD1, PLCXD3, PLD5, PLEKHA6, PLEKHA7, PLIN1, PLOD1, PLPP7, PLXNA4, PLXNB1, PLXNC1, PMS2P9, PNISR, PNPLA7, PNPT1, POF1B, POFUT2, POFUT3, POLR1D, POLR2E, POM121L1P, POM121L9P, POMK, POPDC1, POU2AF3, POU5F1, POU6F1, PPARA, PPARGC1A, PPFIA1, PPIEL, PPM1A, PPM1H, PPP1R12B, PPP1R26, PPP1R3E, PPP1R9A, PPP4R3B, PPP6C, PRAM1, PRDM10, PRDM5, PRELID2, PRG2, PRKAA2, PRKACB, PRKD1, PRKDC, PROCA1, PROS1, PROSER3, PRR12, PRR15L, PRR22, PRR34-AS1, PRR5L, PRRC2A, PRUNE1, PSMA3-AS1, PSMG3-AS1, PSMG4, PSPC1, PTCD2, PTCD3, PTCH1, PTGDR, PTGES2-DT, PTGFRN, PTGR2, PTGR3, PTK2B, PTMS, PTP4A1, PTPN21, PTPN3, PTPRD, PTPRK, PTPRN2, PURA, PUS10, PXMP4, PYGO1, QKI, QRSL1, QSOX2, QTMAN (PMID 26079696)
- RAB11B, RAB22A, RAB27A, RAB36, RAB40B, RABIF, RABL3, RABL6, RAD1, RAD51B, RAI1, RALGPS1, RAP1GAP, RAP1GAP2, RAPGEF5, RAPGEFL1, RARB, RARRES1, RASGEF1B, RASGRP3, RASSF9, RAVER1, RAVER2, RBAK, RBBP4, RBFOX2, RBFOX3, RBL1, RBM15B, RBM20, RBM23, RBM43, RBMS3, RBMX, RBPJ, RBPMS, RCCD1, RCHY1, RDH10, RECQL, REPIN1, REV1, RFX1, RFX7, RGL3, RGS5, RHOBTB1, RHOQ, RHOT1, RHOXF1, RIC8B, RICTOR, RIOX2, RMND5A, RMP64, RNASE4, RNF145, RNF146, RNF166, RNF169, RNF207, RNF213, RNF32, RNF6, ROR1, RORC, RPA1, RPGR, RPGRIP1L, RPL36AP33, RPRD2, RPS15AP10, RPS2P45, RPS6KA3, RPS6KB1, RPTOR, RRAGB, RRBP1, RRM2, RRN3, RRP15, RRP7BP, RSPH14, RTKN2, RUFY2, RUFY3, RUNX1, RXRA, RXRB, S100PBP, SAMD11, SAMD12, SAMD13, SAP30L, SAP30L-AS1, SAPCD1, SASH1, SASS6, SATB2, SBF2, SBF2-AS1, SC5D, SCAI, SCAPER, SCARA3, SCARF2, SCARNA23, SCMH1, SCN5A, SCN9A, SCNN1A, SCRN1, FUT2BP, SEC31B, SEC62, SEC63, SECISBP2, SEL1L, SEMA4B, SEMA4C, SEMA4D, SENP6, SEPSECS, SEPTIN14, SEPTIN7P2, SEPTIN8, SEPTIN9, SERPINA10, SERPINB11, SESTD1, SETBP1, SETD1A, SETD1B, SETMAR, SF3A1, SF3B4, SFRP4, SRSF1, SFT2D3, SFTPA1, SFXN1, SFXN5, SGCD, SGSH, SH2B1, SH3BP2, SH3BP5, SH3GL1P2, SH3PXD2A, SH3YL1 (PMID 26079696)
- SHISA3, SHROOM3, SHTN1, SIAE, SIGLEC6, SIK1, SIK2, SIK3, SIKE1, SIRPG, SIRT5, SIX5, SLAIN2, SLC12A2, SLC12A5, SLC22A11, SLC22A23, SLC22A3, SLC23A1, SLC23A2, SLC24A1, SLC25A21, SLC25A21-AS1, SLC26A4, SLC26A5, SLC26A9, SLC29A4, SLC29A4P1, SLC2A11, SLC2A3, SLC35A3, SLC35A4, SLC35B4, SLC35E2A, SLC35E2B, SLC35E3, SLC35F5, SLC36A4, SLC45A4, SLC4A4, SLC5A11, SLC5A6, SLC5A9, SLC6A16, SLC7A11, SLC7A6, SLCO1B1, SLF2, SLITRK5, SLTM, SMAD2, SMAD3, SMARCA1, SMARCC2, SMARCD1, SMC1A, SMC5, SMCHD1, SMCR6, SMDT1, SMIM5, SMLR1, SMPD1, SMPX, SMURF1, SNAPC5, SNTB1, SNX13, SNX27, SNX29, SOBP, SORD, SORT1, SOS1, SOS2, SOX12, SOX2, SOX2-OT, SOX9-AS1, SP2, SPACA6, SPAG1, SPART, SPATA17, SPATA18, SPATA2, SPATA4, SPC24, SPDYE21, SPDYE8, SPEF2, SPG11, SPG7, SPHK2, SPICE1, SPIN3, SPIN4, SPON2, SPOPL, SPPL2B, SPPL3, SPRED2, SPTLC2, SPTSSA, U2SURP, SRCAP, SREK1IP1, SRF, SRRM2, SRSF4, SSC5D, SSH3, SSU72P1, SSX2IP, ST13, ST3GAL3, ST6GAL1, ST6GAL2, ST6GALNAC2, ST7-AS1, ST8SIA4, STAG3L4, STARD13, STEAP2, STK31, STN1, STOX1, STRADA, SUGP2, SUGT1P3, SULT1C2, SUN2, SUV39H1, SVEP1, SVIL, SYCP2, SYCP2L, SYNC, SYNE2, SYNJ1, SYNRG, SYT2, TAC4, TACC2, TADA2B, TAF4, TAF5L, TAF8, TAOK1, TAPBP (PMID 26079696)
- TARDBP, TAS2R14, TASOR, TBC1D12, TBC1D3B, TBC1D5, TBCK, TBL1XR1, TBX18, TC2N, TCAIM, TCEA2, TCEAL7, TCEANC2, TCN2, TCP10L, TCP11L2, TDRD3, TECRL, TEF, TENM3, TESMIN, TET1, TET2, TEX38, TF, TFAP2A, TFAP2A-AS1, TFEC, TFPI, TFRC, TGOLN2, THAP2, THBS4, THRA, THRB-AS1, THSD4, THSD7A, TICRR, TIGD6, TINAG, TIRAP, TK2, TLCD4, TLE5, TLK1, TLN1, TLR1, TM4SF18, TM4SF20, TM4SF5, TMBIM4, TMC3, TMCC1, TMED10, TMEM106B, TMEM117, TMEM143, TMEM168, TMEM18, TMEM192, TMEM214, TMEM231, TMEM254, TMEM254-AS1, TMEM268, CDC50A, TMEM37, TMEM53, TMEM80, TMEM8B, TMEM94, TMF1, TMLHE, TMPO-AS1, TMPRSS3, TMT1A, TMTC4, TMX4, TNFRSF19, TNFRSF6B, TNFSF13, TNFSF4, TNKS, TNPO1, TNRC18, TNS1, TNS2, TNS3, TOLLIP, TOP2A, TOP6BL, TOPAZ1, TOR3A, TP53, TP53TG3, TPCN1, TPP1, TRABD2B, TRAK1, TRAPPC13, TRAPPC6B, TRAPPC8, TRAPPC9, TRERF1, TRIM14, TRIM22, TRIM38, TRIM44, TRIM56, TRIM67, TRIOBP, TRMT10A, TRMT2B, TROAP, TSBP1, TSC1, TSHZ1, TSKU, TSPAN7, TTC28, TTC28-AS1, TTC3, TTC39A, TTC9C, TTF2, TTLL3, TTLL6, TUG1, TULP4, TUSC8, TXLNGY, TXNDC11, TXNDC15, TXNDC16, TYRO3P, TYSND1, TYW5, U2AF2, UBAP2L, UBE2E3, UBE2E4P, UBE2J1, UBE2J2, UBE2R2, UBE2Z, UBE3B, UBE4B, UBL4A, UBN2 (PMID 26079696)
- UBQLNL, UBR3, UBTF, UBXN2B, UBXN7, UFL1, UGDH, UGT2B15, UHRF2, ULK1, ULK2, UNC119B, UNC5CL, UNK, UNKL, UQCRB, USF3, USP11, USP13, USP14, USP15, USP21, USP24, USP25, USP27X-DT, USP28, USP31, USP40, USP46-DT, USP47, USP50, USP6, USP7, USP9X, USP9Y, UTRN, UVRAG, VAMP4, VASH2, VAV3, VCAN, VCPIP1, VEGFC, VEGFD, VEZF1, VGLL3, VIL1, VPS13B, VPS13C, VPS13D, VPS35L, VPS52, VPS53, VSIG1, VSIG10, VSIG10L, WDFY3, WDPCP, WDR26, WDR27, WDR31, WDR33, WDR5B, WDR6, WDR72, WHAMMP3, WIZ, WNK2, WWC3, XBP1, XPO4, XPO5, XRN1, YLPM1, YPEL1, YTHDC2, ZBED1, ZBED3, ZBTB1, ZBTB20, ZBTB26, ZBTB38, ZBTB39, ZBTB41, ZBTB44, ZBTB47, ZBTB7A, ZC3H18, ZC3H4, ZC3H6, ZCCHC2, ZCCHC3, ZCWPW2, ZDHHC8, ZDHHC8BP, ZFHX3, ZFP36, ZFP91, ZFTA, ZFX, ZFY, ZFYVE26, ZFYVE9, ZGRF1, ZMIZ1, ZMYM3, ZNF148, ZNF154, ZNF181, ZNF205, ZNF205-AS1, ZNF214, ZNF219, ZNF236, ZNF248, ZNF25, ZNF254, ZNF271P, ZNF280D, ZNF282, ZNF285, ZNF292, ZNF318, ZNF33B, ZNF362, ZNF367, ZNF37BP, ZNF395, ZNF407-AS1, ZNF436-AS1, ZNF449, ZNF451, ZNF469, ZNF474, ZNF497, ZNF507, ZNF512B, ZNF513, ZNF514, ZNF532, ZNF546, ZNF575, ZNF579, ZNF580, ZNF592, ZNF609, ZNF618, ZNF652, ZNF653, ZNF658 (PMID 26079696)
- ZNF691, ZNF706, ZNF75D, ZNF76, ZNF827, ZNF862, ZNF865, ZNRF2, ZNRF2P1, ZNRF3, ZRANB1, ZSCAN16-AS1, ZSCAN25, ZSCAN29, ZSCAN31, ZSWIM1, ZSWIM5, ZXDB, ZXDC, ZYG11B (PMID 26079696)
- B3GALT4, CA9, SLC39A5 (PMID 25014914)

Butyraldehyde results in increased expression of mRNA:
- A1BG, A1CF, ABAT, ABCB1, ABCG4, ABL2, ABLIM3, ACOT4, ACR, ACTA1, ACTB, ACTG2, ACVR1C, ADAM11, ADAM19, ADAM29, ADAMTS1, ADAMTS14, ADAMTS8, ADD2, ADGRA2, ADGRB1, ADGRE1, ADH1A, ADM2, ADORA1, ADORA2A, ADRA1A, ADRA2B, ADRB2, ADTRP, AEN, AFAP1L1, AFAP1L2, AFMID, AGAP2, AHNAK2, AIF1L, AK1, AK2, AKIRIN1, ALDH1A3, ALKBH8, ALLC, ALOX5, AMDHD2, AMHR2, AMPH, ANKRD1, ANKRD2, ANKRD26P1, ANKRD34B, ANKRD35, ANKRD53, ANKRD55, ANO4, ANXA10, ANXA3, ANXA6, AOX1, AP1S1, AP1S2, AP1S3, APOC1, APOLD1, AQP1, AQP5, ARC, AREG, ARG2, ARHGAP22, ARHGAP27, ARHGDIB, ARHGDIG, ARHGEF15, ARHGEF4, ARID5A, ARL4A, ARL4D, ARMC5, ARMCX1, ARMH4, ARPC5L, ARRDC4, ARSI, ART5, ASB12, ASB18, ASB2, ASCL2, ASMTL, ASNS, ASPHD2, ASS1, ATCAY, ATF3, ATP1A3, ATP1B2, ATP2B2, ATP4A, ATP5F1E, ATP8B3, ATP8B5P, AVPI1, BAD, BAIAP2, BAIAP3, BAK1, BARX1, BATF2, BATF3, BCAS4, BCL11A, BCL2A1, BCL2L10, BCOR, BEND4, BET1L, BEX1, BEX2, BEX4, BEX5, BHLHE41, BIK, BIRC3, BMAL2, BMERB1, BMP2, BMP7, BOLA2B, BRMS1, BSPRY, BTBD17, BTG2-DT, BTN2A1, BUD31, C11orf86, C11orf96, C11orf97, C12orf60, C12orf75, HDIP1, C19orf25, C1DP3, C1orf167, C1orf52, C1QL4, C2, C20orf96, TSLIG2 (PMID 26079696)
- C3orf52, C6orf58, C8orf89, CA13, CA2, CA4, CABP1, CABP7, CACNA1C, CACNG7, CALB2, CALCA, CALHM3, CAMKV, CAMTA1, CAPG, CASC11, CASC15, CASP2, CASZ1, CATSPERG, CATSPERZ, CAVIN1, CBFA2T3, CBLN2, CCDC126, CCDC134, CCDC160, CCDC196, CCDC28B, CCDC3, CCDC85B, CCK, CCKBR, CCL2, CCL20, CCL26, CCL3, CCL5, CCL7, CCM2L, CCN3, CCN5, CCND2, CCNK, CCNL1, CCRL2, CD163L1, CD22, CD247, CD274, CD40, CD47, CD55, CD6, CD68, CD70, CD79B, CD82, CD83, CD8A, CD8B, CDC42EP2, CDCP1, CDH15, CDIP1, CDKN1C, CDRT15P1, CDS1, CDYL2, CELF4, CELF5, CEMIP, CEND1, CENPVL1, CERS1, CETN1, CFAP20, CFAP251, CFAP43, CFAP52, CFAP92, CFLAR-AS1, CGA, CGAS, CGB3, CGN, CHAC1, CHAT, CHCHD7, CHD5, CHP2, CHRNA3, CHRNA7, CHST1, CHST11, CHST2, CHST6, CHST8, CIB2, CIMIP2B, CIROZ, CITED1, CITED4, CKB, CKMT1A, CLDN3, CLDN4, CLEC19A, CLEC4D, CLGN, CLIC3, CLIC4, CLPSL2, CLRN1-AS1, CLTB, CLTRN, CMA1, CNIH3, CNN1, CNN2, CNST, COL13A1, COL15A1, COL16A1, COL1A1, COLEC12, COLQ, COMP, CORO1A, CORO2B, CORO6, COTL1, COX8C, COXFA4L3, CPA4, CPAMD8, CR2, CRABP1, CRABP2, CRACR2A, CRACR2B, CREB3, CREB3L3, CREB5, CRHR1, CRLF1, CRLF2, CRMA, CRMP1 (PMID 26079696)
- CRTAC1, CRYBG1, CRYBG2, CRYGC, CRYM, CSAG1, CSAG2, CSAG4, CSF1R, CSF2RA, CSF3, CSGALNACT2, CSRNP1, CSRP1, CSRP2, CST1, CSTA, CT45A1, CT45A5, CT47A11, CTAG1A, CTHRC1, CTSC, CTSH, CTSV, CXADR, CXCL1, CXCL10, CXCL12, CXCL14, CXCL2, CXCL3, CXCL5, CXCL8, CXCR4, CXorf51A, CYB561, CYB5R2, CYP26A1, CYP2C18, CYP2C9, CYP2J2, CYP4F22, CYRIA, CYSRT1, CYTH4, CYTOR, DACT1, DACT3, DAPK3, DAW1, DBNDD2, DCAF12L2, DCDC2B, DCLK1, DDB2, DDI2, DDIT3, DEDD2, DEF8, DEFB1, DEFB131A, DENND2C, DEPP1, DHDH, DHRS2, DHX58, DIRAS1, DLGAP3, DLL1, DLST, DLX2, DLX3, DLX5, DLX6, DMKN, DMRT2, DMRTA2, DNAAF3, DNAH10, DNAH12, DNAH17, DNAH6, DNAI2, DNAJB2, DNAJC1, DNAJC7, DNM3, DOCK5, DOP1A, DPF3, DPPA2, DPYSL5, DRC1, DRC12, DRD5, DSEL, DTX1, DUSP26, DUSP4, DUSP6, DUSP9, DUX4, DYDC2, DYNLT3, EAF2, EBI3, ECM1, EDA, EDN2, EEF1A2, EFEMP1, EFHD1, EFNB2, EFR3B, EGR1, EGR2, EGR4, EHD4, EIF2B3, ELMOD1, ELOB, ELOVL3, ELOVL4, EMD, EMILIN2, EMX2OS, ENHO, ENO2, ENO3, ENPP4, ENTREP1, EOMES, EPHA10, EPHA2, EPHB2, EPHB3, EPHB6, EREG, ERF, ESAM, ESPN, ESR2, ESX1, ETHE1, ETNK2, ETNPPL, ETV3, EVI2A, EXO5 (PMID 26079696)
- EXOC3L1, EXPH5, F11, F12, F2R, F8, FA2H, FABP5, FABP6, FADS6, FAM107A, FAM133A, FAM167A-AS1, FAM177A1, FAM184A, FAM186A, FAM221A, FAM222A, FAM225A, FAM241B, FAM25A, FAM27C, FAM27E5, FAM43A, FAM43B, FAM81A, SACK1E, FAM90A1, FAM90A10, FAM90A7, FAM99A, FBLN2, FBLN5, FBXO16, FBXO36, FCN1, FCRL2, FERMT1, FERMT2, FES, FEZ1, FGD3, FGF1, FGF13, FGF18, FGF20, FGF9, FGFBP1, FHIP1A, FHL2, FKBP11, FLCN, FLT4, FMOD, FNDC1, FNDC11, FOS, FOSB, FOXG1, FOXL3-OT1, FOXN4, FPR1, FRG2, FRG2B, FRG2C, FRMD5, FRMD6, FRMD8, FRZB, FSCN1, FSD1, FSTL3, FTCD, FUOM, FUT1, FXYD7, FYN, GAB3, GABBR2, GABPB1, GABRD, GABRQ, GAD1, GADD45A, GADD45G, GAGE7, GAL, GALK1, GALNT16, GALNT18, GALNT6, GALR2, GAMT, GARIN1B, GARIN5B, GAST, GATA2, GATA5, GBP5, GBX2, GCGR, GCH1, GCHFR, GCNA, GCOM1, GDF15, GDF6, GDNF, GDPD1, GEM, GFI1, GFPT2, GFRA1, GHRH, GJA3, GJB2, GKN1, GKN2, GLIPR1, GLIPR2, GLS, GM2A, GMFG, GMPR, GNA15, GNAO1, GNG7, GNRH2, GOLGA7B, GPC2, GPC4, GPM6B, GPR143, GPR160, GPR20, GPR25, GPR32, GPR37L1, GPR4, GPR65, GPRC5A, GRAMD1B, GRAMD1C, GRB10, GREM1, GRHL1, GRIP2, GRM4, GRP, GS1-24F4.2 (PMID 26079696)
- GSC, GSG1, GSTM1, GSTM3, GTF2B, GTPBP3, GUCY1B1, H4C1, HAGLR, HAPLN3, HAS3, HBA2, HBE1, HBEGF, HBG1, HBQ1, HCCS, HCLS1, HCN4, HCST, HENMT1, HERC5, HES2, HES6, HES7, HEY1, HK2, HLA-A, HLA-B, HLA-DOA, HLA-DPA1, HLA-DPB1, HLA-DRB4, HLA-F, HLA-J, HMGA2, HMGN5, HMSD, HMX1, HNRNPA1, HNRNPA1L2, HOMER2, HOPX, HOXD1, HOXD10, HPCA, HPCAL4, HPSE, HRK, HSP90AB1, HSP90AB2P, HSPA6, HUS1B, HYAL3, HYCC1, HYDIN, HYI, ICA1, ICAM1, ICAM2, ICAM4, ICAM5, ICMT-DT, ID2, IDI2-AS1, IDO1, IER3, IFI27, IFI30, IFI6, IFRD1, IGDCC3, IGF2, IGF2-AS, IGFBPL1, IGFL2, IGFL4, IGSF9, IL10RA, IL11, IL15RA, IL17F, IL18RAP, IL1A, IL33R, IL21R, IL23A, IL24, IL32, IL3RA, IL4I1, IL6, IL7R, INA, INF2, INHBA, INSL3, INTS6L, IRAK2, IRF8, IRGM, IRX4, ISG15, ISL1, ISM1, ITGA4, ITGA7, ITGAD, ITGAX, ITLN2, ITM2A, ITPKA, JAKMIP1, JAML, JPH1, JPH4, JPT1, JUN, ANOS1, KALRN, KAZN, KBTBD8, KCNC1, KCNC3, KCNG1, KCNG3, KCNH2, KCNIP3, KCNJ12, KCNK10, KCNK12, KCNK9, KCNMB4, KCNN1, KCNN4, KCNS3, KCNV1, KCTD9, KCTD9P6, KHDC4, KHK, KIAA0040, KIF19, KIF21B, KIF5C, KIR3DP1, KIRREL2, KLC3, KLF4, KLHDC7B (PMID 26079696)
- KLHDC8A, KLHL11, KLK1, KLK8, KLRG2, KREMEN2, KRT15, KRT19, KRT222, KRT23, KRT24, KRT34, KRT77, KRT80, KRT83, KRTAP10-7, KRTAP19-2, KRTAP23-1, KRTDAP, L1CAM, LAIR1, LAMA1, LAMC2, LAMP3, LAT2, LAYN, LBH, LCE1C, LCE1E, LCE3D, LCN2, LDAF1, LETM2, LFNG, LGI4, LHFPL6, LHX2, LHX6, LHX9, LILRB5, LIMS2, LINC00239, LINC00460, LINC00487, LINC00520, LINC00839, LINC00937, LINC01096, LINC01124, LINC01191, LINC01554, LINC02874, LINGO1, LIPH, LMF1, LMO2, LONRF3, LPCAT2, LRATD1, LRCH2, LRRC10B, LRRC3, LRRC32, LRRC38, LRRC71, LSMEM1, LSP1, LUM, LY6K, LY6S-AS1, LY96, LYPD1, LYPD5, LYPD6, LZTS1, MAB21L2, MAF, MAFB, MAFF, MAGEA1, MAGEA12, MAGEA2B, MAGEA6, MAGED4B, MAGEE2, MAGEH1, MAJIN, MAL, MAMSTR, MAP1B, MAP1LC3A, MAP1LC3B, MAP1LC3BP1, MAP2K3, MAP3K14, MAP6D1, MAPK11, MAPT, MARCHF3, MARCHF4, MARCO, MAST1, MBL1P, MCAM, MCCD1, MCF2L-AS1, MCTP1, MDFI, MED26, MEG3, MEG8, MEIOC, MESP1, METRNL, NTMT1, METTL21A, MFSD12, MFSD2A, MGA, MGARP, MIA, MICA, MICB, MIEF1, MIR124-1HG, MIR125A, MIR137, MIR18A, MIR210, MIR27B, MIR374A, MIR374B, MIR4281, MIR455, MIR590, MIR646HG, MIR7-3HG, MIR9-1HG, MIR9-3HG, MLF1, MMP1, MMP10, MMP15, MMP9, MOB3B, MORN5, MOSPD1, MOXD1, MPC1L, MPP1 (PMID 26079696)
- MRO, MS4A15, MST1R, MSX2P1, MT1B, MT1E, MT1F, MT1H, MT1L, MT1X, MUC4, MYCN, MYCT1, MYEOV, MYH9, MYL7, MYNN, MYO19, MYO5BP2, MYOD1, MYOT, MYRFL, MYT1, NAA11, NACC2, NAGS, NAP1L3, NAT16, ASPNAT, NCAM1, NCAPH2, NCCRP1, NECTIN4, NEDD9, NEFH, NEFL, NEFM, NELL2, NES, NEURL1, NEURL3, NEUROD2, NEXMIF, NFASC, NFE2L3, NFKB2, NFKBIE, NGEF, NGFR, NHS, NIBAN1, NID2, NIM1K, NIPAL1, NIPAL4, NKAIN4, NKD1, NKD2, NKX2-1, NKX2-4, NKX3-1, NKX6-2, NLRP11, NLRP3, NMB, NMU, NMUR1, NOD2, NOG, NOS2, NOSIP, NOVA2, PNP, NPAS1, NPC1L1, NPHS1, NPL, NPM3, NPPC, NPTX1, NPTX2, NR4A1, NR4A2, NR4A3, NRARP, NRBF2, NRG1, NRIP3, NRXN2, NSG1, NTAN1, NTN1, NTRK2, NTSR1, NUTM2F, NXF5, NXPH3, NXPH4, OAS1, OASL, OBSL1, OCA2, ODC1, ODF2, OGDHL, OGFRL1, OLA1, OLFM1, OLIG1, OLR1, OPALIN, OR11G2, OR2A9P, OR2V2, OR51F1, OR6P1, OSBPL6, OSCAR, OSER1, OSR2, OSTF1, OTULINL, OVOL2, OXCT1, OXTR, P2RY1, P2RY2, PABPC1L, PACC1, PADI2, PAG1, PAGE1, PAGE2B, PAGE4, PAK1IP1, PARP8, PAX1, PAX6, PBX4, PCDH1, PCDH11Y, PCDH19, PCDHA1, PCDHA3, PCDHB10, PCDHB11, PCDHB12, PCDHB6, PCP4L1, PDE2A (PMID 26079696)
- PDE5A, PDE6G, PDLIM3, PDLIM5, PDLIM7, PDP1, PDRG1, PDZD4, PDZD7, PEA15, PELI1, PGF, PGM5-AS1, PGPEP1L, PHF5A, PHGDH, PHLDA2, PHOSPHO1, PI3, PID1, PIM2, PINX1, PIWIL2, PKD1L1-AS1, PKIA, PKP1, PLA2G4C, PLAAT1, PLAC1, PLAG1, PLAT, PLAUR, PLCXD2, PLEK2, PLEKHF1, PLEKHG5, PLEKHO2, PLIN2, PLIN3, PLK2, PLK3, PLLP, PLTP, PMAIP1, PMEPA1, PNLIPRP2, PNOC, PODXL, PODXL2, POLR2H, POLR2J2, POLR3G, POTEB, POTED, POTEE, POTEM, POU3F2, POU3F3, POU4F3, PPARD, PPBP, PPDPFL, PPFIA4, PPIF, PPM1D, PPM1J, PPM1K, PPME1, PPP1R14A, PPP1R15A, PPP1R2, PPP2R2B, PPP4R4, PRAMEF15, PRAMEF4, PRAMEF5, PRDM13, PRDM8, PREX1, PREX2, PRINS, PRKAG2, PRKAR2B, PRKCB, PRM2, PROCR, PRPH, PRPS1, PRR5-ARHGAP8, PRRT4, PRRX2, PRSS2, PRSS3, PRSS30P, PRSS36, PRSS56, PRSS57, PTGDS, PTGER4, PTGER4P2-CDK2AP2P2, PTGES, PTGIR, PTGS2, PTN, PTPRH, PTPRR, PTTG1IP, PTX3, PURG, PVALB, PVT1, PYGM, RAB11FIP1, RAB11FIP4, RAB27B, RAB33A, RAB39B, RAB3B, RAB5C, RAB7B, RAC2, RAC3, RADX, RAI2, RANBP3L, RASD1, RASD2, RASGEF1A, RASGRF2, RASGRP2, RASIP1, RASL10A, RASL11B, RASSF10, RBP1, RBP7, RCN3, RCOR2, REEP1, REEP2, REG1A, REG3A, RELB, RET, RFPL4A, RGMA, RGS16, RGS2, RGS22, RGS9 (PMID 26079696)
- RGS9BP, RHCG, RHEBL1, RIIAD1, RILP, RIMS3, RIMS4, RIN1, RIOK3, RIPK3, RIPPLY2, RLN2, RN7SK, RNASE1, RND3, RNF152, RNF175, RNF182, RNF19B, RNF212, RNF216, RNU2-2, RNVU1-18, ROR2, RPL28, RPRM, RPRML, RPS4Y1, RPS4Y2, RPS6KA1, RPS6KA2, RRAD, RRAGD, RRP9, RSPH10B, RSRP1, RTN2, RTN4R, RTN4RL1, S100A14, S100A2, S100A3, S100A9, SAA1, SAA2, SAMD4A, SATB1, SBDS, SBDSP1, SBK1, SCAMP5, SCARNA6, SCG5, SCGB1D1, SCGB1D2, SCIN, SCN3B, SCN4B, SDC3, SDC4, SDE2, SDR42E1, SEC61G, SELE, SELENOM, SELENOW, SELPLG, SEMA7A, SEPTIN3, SEPTIN4, SERPINA7P1, SERPINB8, SERPINE1, SERPINE2, SERPING1, SERTAD1, SESN2, SFMBT2, SFR1, SRSF3, SH2D1B, SH2D2A, SH2D3C, SH2D4B, SH2D5, SH3BGRL3, MNMIP1, SH3GL3, SH3KBP1, SHD, SHISAL2B, SIGLEC14, SIPA1, SIRT4, SIX3, SIX6, SKAP1, SLA, SLAMF7, SLC13A5, SLC16A6, SLC1A2, SLC25A19, SLC25A33, SLC28A1, SLC2A4, SLC2A6, SLC30A3, SLC32A1, SLC35D3, SLC37A2, SLC39A12-AS1, SLC43A2, SLC43A3, SLC4A11, SLC4A8, SLC52A1, SLC66A1LP, SLC66A2, SLC6A10P, SLC6A15, SLC6A6, SLC6A8, SLC7A10, SLC8A1, SLC8A2, SLCO4A1, SLCO4C1, SLITRK4, SLN, SLX1A, SLX9, SMAD5-AS1, SMIM10L2B, SMIM24, SMTNL2, SNAI1, SNAI2, SNAI3, SNAP91, SNCA, SNHG15, SNORA20, SNORA62, SNORA73A, SNORA73B, SNORA74B, SNORC, SNORD3B-1, SNRPD2P2 (PMID 26079696)
- SNX22, SNX31, SNX8, SOAT2, SOCS1, SOD2, SORBS1, SOST, SOWAHA, SOX17, SOX8, SP140, SP5, SP6, SPANXA1, SPANXB1, SPANXN5, SPINK1, SPINK2, SPINK6, SPMIP9, SPNS2, SPOCD1, SPRR2A, SPRTN, SPTBN5, SRPX, SRRM3, SSH1, SSTR2, SSUH2, SSX4B, ST3GAL1, ST8SIA5, STAC, STAC2, STAMBPL1, STARD5, STC2, STIP1, STK17B, STK32C, STMN3, STMN4, STMND1, STON2, STX10, STXBP6, STYK1, STYXL1, SUN3, SURF2, SUSD3, SUSD4, SV2B, SVIL-AS1, SYN2, SYNPO, SYPL2, SYT3, SYT7, SYT8, SYT9, TAC3, TAGLN, TBC1D10A, TBC1D2, TBPL1, TBX20, TBX21, TBX3, TBX6, TBXA2R, TCAF2, TCAM1P, TCEAL8, TCF7, TCHH, TCTA, TECPR2, TEDDM1, TEKTIP1, TENT5B, TENT5C, TEX19, TFCP2L1, TFF1, TGFA, TGFB1I1, TH, THEM4, THEMIS2, THY1, TIAM1, TIMM8A, TINCR, TIPARP, TIPIN, TLR2, TLX2, TM6SF2, TM7SF2, TMC4, TMC6, TMC8, TMCC2, TMCC3, TMEFF2, TMEM108, TMEM119, TMEM121B, TMEM132E, TMEM145, TMEM151A, TMEM158, TMEM171, TMEM191A, TMEM204, TMEM236, TMEM255A, TMEM270, TMEM38A, TMEM52, TMEM61, TMEM63C, TMEM74, TMEM98, TMIE, TMPRSS4, TMPRSS7, TMSB15A, TMSB15B, TMTC1, TNC, TNF, TNFAIP3, TNFAIP6, TNFAIP8, TNFRSF10A, TNFRSF10D, TNFRSF12A, TNFRSF9, TNFSF14, TNFSF9, TNNC1, TNNI3, TNS4, TOR1AIP2, TOX2, TPM1 (PMID 26079696)
- TPM3, TPPP2, TPRA1, TPTE2P6, TRABD2A, TRAPPC2B, TRIM36, TRIM43, TRO, TRPV2, TSC22D3, TSIX, TSNAX, TSPAN10, TSPAN12, TSPAN18, TSPAN33, TSPYL5, TTC1, TTC9B, TUBA3C, TUBA4A, TUBA8, TUBAL3, TUBB2A, TUBB2B, TUBB3, TUBBP6, TUFT1, TXNDC9, TXNIP, UCA1, UGT8, ULBP1, ULBP2, UNC5B, UPP1, USH1G, USP17L2, USP17L9P, UTS2, VASP, VAV1, VAX1, VCX2, VCY, VDR, VEGFA, VESTAR, VGF, VILL, VLDLR-AS1, VNN1, VSTM1, VWA5B2, VWA7, WASF3, WASHC2C, WFDC11, WFIKKN2, WIPF3, WNT10A, WNT10B, WNT11, WSCD1, XAF1, XAGE2, XDH, XIST, XKR9, YBX2, ZBED2, ZBTB8B, ZC3HAV1L, ZCCHC18, ZDHHC22, ZFP82, ZMIZ2, ZNF10, ZNF101, ZNF134, ZNF136, ZNF143, ZNF215, ZNF221, ZNF256, ZNF275, ZNF280A, ZNF284, ZNF296, ZNF316, ZNF365, ZNF394, ZNF44, ZNF468, ZNF525, ZNF540, ZNF542P, ZNF544, ZNF568, ZNF57, ZNF582-DT, ZNF585A, ZNF593, ZNF600, ZNF615, ZNF616, ZNF622, ZNF625, ZNF646, ZNF669, ZNF670, ZNF671, ZNF684, ZNF701, ZNF717, ZNF774, ZNF813, ZNF815P, ZNF816, ZNF841, ZNF844, ZNF845, ZNF880, ZNRD2 (PMID 26079696)
- ADGRE2, CYP1A1, DHRS9, KIF1A, SBSN (PMID 25014914)

Butyraldehyde results in increased methylation of gene:
- ACOT9, AIRE, BMP10, CCNA1, CCNB1IP1, CD163L1, CEP85, CHD3, COX17, CSNK1A1P1, DNAAF2, GJA9-MYCBP, H2BC6, HSD17B11, JCHAIN, KCNF1, KIF7, LHFPL3, LRRC74A, MFN1, MIR128-1, MIR583, MRPS18A, MYT1, NCOR1P1, NFXL1, NMBR, NUF2, OR10Z1, PCDHA10, PCDHA9, PDE4A, PEX2, PHACTR1, PIK3C2A, PLPPR5, PRH1-PRR4, PRKACB, REG1A, RPA4, SLK, SNCA, SPINK4, STPG4, TDRKH, THUMPD3, TRIM27, TTTY5, UBXN4, UGT2B10, WDR75, ZFHX2, ZNF525 (PMID 30002397)

Butyraldehyde results in increased secretion of protein:
- CXCL8, IL6 (PMID 26079696)

Butyraldehyde results in decreased methylation of gene:
- C9orf57 (PMID 30002397)

Interactions in context:
- AKR1B1 protein affects the reduction of butyraldehyde (PMID 11306073)
- AKR1B1 protein results in increased reduction of butyraldehyde (PMID 9890881)
- ALDH2 protein polymorphism affects the metabolism of butyraldehyde (PMID 11744614)

Effects on cell and tissue processes:
- butyraldehyde results in decreased cell growth, in A549 Cells (PMID 30002397)
